Reaction: NAD+ + H2O + Undecanal <-> NADH + H+ + Undecanoate (SABIO-RK)
MetaNetX Reaction: MNXR95734

Escherichia coli: aminobutyraldehyde dehydrogenase (EC 1.2.1.19), patD (P77674). Source: Crystal structure and kinetics identify Escherichia coli YdcW gene product as a medium-chain aldehyde dehydrogenase (PMID 15381418).
  - H2O + Undecanal + NAD+ => H+ + Undecanoate + NADH; recombinant; pH 7.7, 22 °C; Km(Undecanal) 0.106 ± 0.051 M, concentration(NAD+) 0.0005 M, Vmax 1.183 ± 0.04333 s^-1, Vmax/Km(Undecanal) 11.67 M^-1 s^-1, concentration(Undecanal) 0 to 0.1 M, concentration(unknown compound) 5e-07 to 1e-06 M
  - H2O + Undecanal + NAD+ => H+ + NADH + Undecanoate; recombinant; pH 7.7, 22 °C; concentration(unknown compound) 5e-07 to 1e-06 M, Vmax 1.283 ± 0.8 s^-1, concentration(NAD+) 0.0005 M, Km(Undecanal) 0.12 ± 0.095 M, concentration(Undecanal) 0 to 0.1 M
  - NAD+ + H2O + Undecanal => NADH + Undecanoate + H+; recombinant; pH 7.7, 22 °C; concentration(unknown compound) 5e-07 to 1e-06 M, Vmax 0.5167 ± 0.03333 s^-1, concentration(NAD+) 0.0005 M, concentration(Undecanal) 0 to 0.1 M, Km(Undecanal) 0.045 ± 0.005 M
  - Undecanal + NAD+ + H2O => Undecanoate + NADH + H+; recombinant; pH 7.7, 22 °C; concentration(Undecanal) 0.005 M, Vmax 0.03333 ± 0.001667 s^-1, Km(NAD+) 9e-06 ± 8e-06 M, concentration(unknown compound) 5e-07 to 1e-06 M, concentration(NAD+) 0 to 0.001 M